TAK 779
organism not stated, Comparative Toxicogenomics Database, MeSH C119369

TAK 779 results in decreased activity of protein:
- CCR5 (PMID 15644495)
